MNXR177980: (S)-2-hydroxy-acid:oxygen 2-oxidoreductase

Reaction: 2-Oxo-carboxylates + H2O2 = S-2-Hydroxyacids1 + O2
Not balanced or not checked.
Compounds:
- 2-Oxo-carboxylates (MNXM481104; seedM:cpd21904), C2O3*, charge -1, SMILES [*]C(=O)C(=O)[O-]
- H2O2 (MNXM732620; chebi:16240), H2O2, charge 0, SMILES [H]OO[H]
- S-2-Hydroxyacids1 (MNXM681242; seedM:cpd28124), C2H2O3*, charge -1, SMILES [*][C@H](O)C(=O)[O-]
- O2 (MNXM735438; chebi:15379), O2, charge 0, SMILES O=O
EC numbers: 1.1.3.15 ((S)-2-hydroxy-acid oxidase)

The same reaction in each source database:
- ModelSEED rxn27094 ((S)-2-hydroxy-acid:oxygen 2-oxidoreductase; (S)-2-hydroxy-acid oxidase; Glycolate oxidase; Hydroxy-acid oxidase A; Hydroxy-acid oxidase B; L-2-hydroxy acid oxidase; L-alpha-hydroxy acid oxidase; S-2-HYDROXY-ACID-OXIDASE-RXN.c; glycolate oxidase; hydroxy-acid oxidase A; hydroxy-acid oxidase B; hydroxyacid oxidase A; oxidase, L-2-hydroxy acid): O2 + S-2-Hydroxyacids1 = H2O2 + 2-Oxo-carboxylates
- ModelSEED rxn28978 (Hydroxy-acid oxidase A; (S)-2-hydroxy-acid oxidase; (S)-2-hydroxy-acid:oxygen 2-oxidoreductase; Glycolate oxidase; Hydroxy-acid oxidase B; L-2-hydroxy acid oxidase; L-alpha-hydroxy acid oxidase; S-2-HYDROXY-ACID-OXIDASE-RXN.d; glycolate oxidase; hydroxy-acid oxidase A; hydroxy-acid oxidase B; hydroxyacid oxidase A; oxidase, L-2-hydroxy acid): O2 + S-2-Hydroxyacids1 = H2O2 + 2-Oxo-carboxylates
